Drug: Sorbitan sesquioleate (JP18/NF/INN)
KEGG drug D05282
Also called: Arlacel 83 (TN)

## Properties
* Formula: (C18H34O2)3. (C6H14O6)2
* Exact mass: 1210.9257
* Mol weight: 1211.73

## Efficacy
* Pharmaceutic aid (surfactant)

## Classification
* Drugs listed in the Japanese Pharmacopoeia > Chemicals

## Comment
* Component of Absorptive ointment
* Product (mixture): D05239<JP> D05354<JP>

## Cross-references
* CAS: 8007-43-0
* PubChem: 47206988
* LigandBox: D05282
* NIKKAJI: J262.891K
